hsa-miR-4673
Homo sapiens, miRTarBase

Content: experimentally tested microRNA to target interactions; genes are those of the organism named

Weak evidence from HITS-CLIP, PMID 19536157 (16):
FGG, TMEM184A, DAO, CFAP73, KCNH1, ZNF394, CCDC59, LIF, TEDC1, ANKMY1, HAUS3, PPM1F, HLA-DQA1, CES4A, RPP14, TRIM67

Weak evidence from HITS-CLIP, PMID 23313552 (10):
BKGD, CAV1, CEMIP2, HACD2, LSG1, LYRM4, MLEC, QDPR, STK4, TMEM248

Weak evidence from HITS-CLIP, PMID 23824327 (53):
- KLHL21 (kelch like family member 21)
- PEAR1 (platelet endothelial aggregation receptor 1)
- ACTR1A (actin related protein 1A)
- APAF1 (apoptotic peptidase activating factor 1)
- CREG2 (cellular repressor of E1A stimulated genes 2)
- ACTR2 (actin related protein 2)
- OR7D2 (olfactory receptor family 7 subfamily D member 2)
- DNAH17 (dynein axonemal heavy chain 17)
- DARS1 (aspartyl-tRNA synthetase 1)
- SAMD4A (sterile alpha motif domain containing 4A)
- ELP2 (elongator acetyltransferase complex subunit 2)
- PRRG4 (proline rich and Gla domain 4)
- SGPL1 (sphingosine-1-phosphate lyase 1)
- ST6GALNAC1 (ST6 N-acetylgalactosaminide alpha-2,6-sialyltransferase 1)
- MED16 (mediator complex subunit 16)
- NUMBL (NUMB like endocytic adaptor protein)
- SRRD (SRR1 domain containing)
- LINC02907 (long independently transcribed non-coding RNA 2907)
- ZNF264 (zinc finger protein 264)
- KBTBD6 (kelch repeat and BTB domain containing 6)
- PAFAH1B2 (platelet activating factor acetylhydrolase 1b catalytic subunit 2)
- EMC3 (ER membrane protein complex subunit 3)
- SPINDOC (spindlin interactor and repressor of chromatin binding)
- CDIN1 (CDAN1 interacting nuclease 1)
- CD3D (CD3 delta subunit of T-cell receptor complex)
- NFE2L1 (NFE2 like bZIP transcription factor 1)
- GTF2H2C (GTF2H2 family member C)
- FOXP4 (forkhead box P4)
- UBA6 (ubiquitin like modifier activating enzyme 6)
- EPHA4 (EPH receptor A4)
- AMZ1 (archaelysin family metallopeptidase 1)
- XRCC3 (X-ray repair cross complementing 3)
- ATP5F1A (ATP synthase F1 subunit alpha)
- ELOB (elongin B)
- PURB (purine rich element binding protein B)
- ZKSCAN2 (zinc finger with KRAB and SCAN domains 2)
- TMEM120B (transmembrane protein 120B)
- RFTN2 (raftlin family member 2)
- ZNF652 (zinc finger protein 652)
- CASTOR2 (cytosolic arginine sensor for mTORC1 subunit 2)
- POLD3 (DNA polymerase delta 3, accessory subunit)
- R3HDM2 (R3H domain containing 2)
- YME1L1 (YME1 like 1 ATPase)
- POLR1B (RNA polymerase I subunit B)
- RAB37 (RAB37, member RAS oncogene family)
- TMEM105 (TMEM105 long non-coding RNA)
- BACE2 (beta-secretase 2)
- FRMPD3 (FERM and PDZ domain containing 3)
- TMEM170B (transmembrane protein 170B)
- SH3BP2 (SH3 domain binding protein 2)
- DSN1 (DSN1 component of MIS12 kinetochore complex)
- GTF2H2 (general transcription factor IIH subunit 2)
- CPM (carboxypeptidase M)

Weak evidence from PAR-CLIP, PMID 20371350 (7):
HMGB1, LINC00598, PCYT2, PRKD1, RFC5, SIX4, ZNF35

Weak evidence from PAR-CLIP, PMID 21572407 (2):
C9orf40, TARBP2

Weak evidence from PAR-CLIP, PMID 22012620 (7):
CDK18 DNAAF3 GPR26 KREMEN1 RAB15 SLC66A2 ZNF329

Weak evidence from PAR-CLIP, PMID 23446348 (8):
- IRAK3 (interleukin 1 receptor associated kinase 3)
- YIPF4 (Yip1 domain family member 4)
- PEX26 (peroxisomal biogenesis factor 26)
- SLU7 (spliceosome associated SLU7)
- EXTL3 (exostosin like glycosyltransferase 3)
- ARRDC2 (arrestin domain containing 2)
- ISCA2 (iron-sulfur cluster assembly 2)
- SLCO2B1 (solute carrier organic anion transporter family member 2B1)

Weak evidence from PAR-CLIP, PMID 23592263 (14):
AHCY, ASGR2, CEBPD, CTDNEP1, FEM1A, KCNJ11, KLHL18, PIM2, PRECSIT, SLC35H1, SLC37A2, SNORC, TSPAN1, VPS37B

Weak evidence from PAR-CLIP, PMID 23708386 (3):
- ARK2C (arkadia (RNF111) C-terminal like ring finger ubiquitin ligase 2C)
- HOXC8 (homeobox C8)
- SH3PXD2B (SH3 and PX domains 2B)

Weak evidence from PAR-CLIP, PMID 24398324 (2):
HSPB8 VAV3

Weak evidence from PAR-CLIP, PMID 26701625 (15):
APOBEC3C, ARC, CDKN1A, CEP170B, EFNB1, FSCN1, GTF3C1, LMNB2, LTBP4, MRPL34, NCAN, NR6A1, RANGAP1, SH3RF2, TOMM40L

Weak evidence from PAR-CLIP, PMID 27292025 (10):
- GRK4 (G protein-coupled receptor kinase 4)
- IGSF8 (immunoglobulin superfamily member 8)
- RETSAT (retinol saturase)
- POGK (pogo transposable element derived with KRAB domain)
- DDR1 (discoidin domain receptor tyrosine kinase 1)
- SURF4 (surfeit 4)
- FLCN (folliculin)
- P2RY10 (P2Y receptor family member 10)
- HOXA10 (homeobox A10)
- POFUT3 (protein O-fucosyltransferase 3)
